RHEA:46976: (S)-6-hydroxynicotine + O2 = 6-hydroxy-N-methylmyosmine + H2O2

Left side:
- (S)-6-hydroxynicotine [(S)-6-hydroxynicotinium(1+)]: CHEBI:58182; formula C10H15N2O, charge 1; SMILES C[NH+]1CCC[C@H]1c1ccc(O)nc1
- O2 [dioxygen]: CHEBI:15379; formula O2, charge 0; SMILES O=O
Right side:
- 6-hydroxy-N-methylmyosmine: CHEBI:87164; formula C10H13N2O, charge 1; SMILES C[NH+]1CCC=C1c1ccc(O)nc1
- H2O2 [hydrogen peroxide]: CHEBI:16240; formula H2O2, charge 0; SMILES OO
Reaction SMILES (left to right): [H][C@@]1(C2=CN=C(O)C=C2)CCC[NH+]1C.O=O>>C[NH+]1CCC=C1C1=CN=C(O)C=C1.[H]OO[H]
Status: approved, chemically balanced.
Cross-references: MetaCyc RXN-16526; KEGG R11048
Comment: RHEA:46976 part of RHEA:11880.

Enzymes curated in Swiss-Prot (2 proteins, 2 organisms):
- Paenarthrobacter nicotinovorans (Arthrobacter nicotinovorans): 6-hlno, (S)-6-hydroxynicotine oxidase (Q93NH4; physiological direction left-to-right; experimental; PMID:21383134, PMID:26744768, PMID:28080034, PMID:4965794)
- Shinella sp. (strain HZN7): nctB, (S)-6-hydroxynicotine oxidase (A0A075BSX9; physiological direction left-to-right; experimental; PMID:25002425)

Literature: PMID:25002425, PMID:9878353, PMID:26744768, PMID:5646150, PMID:5849820
